Caption: Representation of the monolignol biosynthetic pathway and the secondary cell wall domain embedded with expression data of lignin-related genes. Color code represents expression depicted as log2 fold change (FC) of transcripts per million (TPM) normalized by the expression value of each gene at 0 h. Only genes detected as differentially expressed in at least one comparison are shown. Each heatmap shows one hom(e)ologous genes per line for a given gene family and columns denote the different samples. Black and gray bars on the top of each heatmap indicate control and induced samples, respectively. Figure was adapted from MapMan4 () and includes all enzymatic steps toward monolignol biosynthesis, in addition to monolignol p-coumaroylation and oxidation. PAL, phenylalanine ammonia lyase; PTAL, bifunctional phenylalanine/tyrosine ammonia-lyase; C4H, cinnamate 4-hydroxylase; C3H, 4-coumarate 3-hydroxylase; 4CL, 4-coumarate-CoA ligase; HCT, p-hydroxycinnamoyl-CoA:quinate/shikimate p-hydroxycinnamoyltransferase; C3’H, 4-coumaroyl quinate/shikimate 3-hydroxylase; CSE, caffeoyl shikimate esterase; CCoAOMT, caffeoyl-CoA O-methyltransferase; CCR, cinnamoyl-CoA reductase; F5H, ferulate 5-hydroxylase/coniferaldehyde 5- hydroxylase; COMT, caffeate/5-hydroxyconiferaldehyde O-methyltransferase; CAD, cinnamyl alcohol dehydrogenase; PMT, p-coumaroyl-CoA:monolignol transferase.
Paper: Differentiation of Tracheary Elements in Sugarcane Suspension Cells Involves Changes in Secondary Wall Deposition and Extensive Transcriptional Reprogramming. Marcella Siqueira Simões, et al. Front Plant Sci. 2020;11:617020. PMC7814504, F6
Pathway figure: Representation of the monolignol biosynthetic pathway and the secondary cell wall domain embedded with expression data of lignin-related genes
